Pathway figure: Tumour necrosis factor receptor trafficking dysfunction opens the TRAPS door to pro-inflammatory cytokine secretion
Paper: Tumour necrosis factor receptor trafficking dysfunction opens the TRAPS door to pro-inflammatory cytokine secretion. Mark D. Turner, et al. Biosci Rep. 2012 Apr 1;32(Pt 2):105-112. PMC3204872, F2
Possible Homo sapiens genes, matched automatically to the figure's text: TNF, IKBKG, AGFG1, RIPK1, DCAF1, RPAIN, TNFRSF1A, CD40, ARHGEF7, ASCC1, H3P40, NFKB1, RELA, SYT1, GORASP1, WNK1, REL, IL12A, IL12B, IL6, IL1B, CXCL8

Caption: (1) The mAb anti-TNF drug infliximab triggers pro-inflammatory cytokine secretion due to failure to internalize or shed cell surface TNFR1, (2) resulting in TNF-stimulated NF-κB activation through the canonical pathway or ligand-independent TNFR1 signalling. This in turn results in nuclear translocation of p65 and c-Rel subunits of NF-κB, c-Rel-mediated reinforcement of the inhibition of apoptosis, and (3) transcriptional activation of cell survival pathways, increased pro-inflammatory cytokine secretion and the onset of TRAPS.
